ybgB
Bacillus subtilis 168, DBTBS 4.1

Genes
Genes Synonyms Direction Genome position Function COG ID
ybgB
+ 258532..258807 COG5658S

Operon evidence: Genome analysis
Reference:

Promoters

Binding factor Regulation Location Absolute position Binding seq.(cis-element) Experimental evidence
SigY Promoter -37:+4 258455..258495 GAGACCGAACGAAATTCACCGTAGAACAGTCATATCATTCA Cao M, et al. (2003): RG AR PE

Terminator

Terminator sequence Absolute position Position from stop codon Free energy [kcal/mol] Downstream of
TCAAACAGCCAGAATAAAACTGGCTGTTTTCTTTAATTTCA
     >>>>>>>       <<<<<<<
258814..258834
7..27
-12.2
ybgB
